YU101
Homo sapiens, Comparative Toxicogenomics Database, MeSH C496381

Interactions in context:
- YU101 inhibits the reaction [Resveratrol results in decreased secretion of APP protein] (PMID 16162502)
